Biosynthesis of viriditoxin in Byssochlamys spectabilis

Organism: Byssochlamys spectabilis (NCBI taxon 264951)
Biosynthetic class: PKS
Locus: RCNU01000014.1, positions 382140-429844
Annotation: completeness unknown, quality questionable, entry retired (Duplicate of BGC0001866).

Compounds
- viriditoxin: C34H30O14, 662.1636 Da; SMILES COC1=C(C2=C(C(=C1)O)C(=C3C(=C2)C[C@H](OC3=O)CC(=O)OC)O)C4=C(C=C(C5=C4C=C6C[C@H](OC(=O)C6=C5O)CC(=O)OC)O)OC; database ids pubchem:53343291

Genes, in cluster order
- C8Q69DRAFT_423248 (RWQ92163.1): methyltransferase
- C8Q69DRAFT_480045 (RWQ92164.1): transferase family-domain-containing protein
- C8Q69DRAFT_480046 (RWQ92165.1): hypothetical protein
- C8Q69DRAFT_515044 (RWQ92166.1): hypothetical protein
- C8Q69DRAFT_480050 (RWQ92167.1): conidial pigment biosynthesis oxidase
- C8Q69DRAFT_488617 (RWQ92168.1): O-methyltransferase-domain-containing protein. predicted role: biosynthetic, additional
- C8Q69DRAFT_510289 (RWQ92169.1): Alpha/Beta hydrolase protein
- C8Q69DRAFT_480056 (RWQ92170.1): cyclohexanone 1,2-monooxygenase-like protein. predicted role: other
- C8Q69DRAFT_480057 (RWQ92171.1): short chain dehydrogenase/reductase. predicted role: biosynthetic, additional; domain order PKS_KR
- C8Q69DRAFT_488624 (RWQ92172.1): putative MFS transporter. predicted role: transport
- C8Q69DRAFT_105452 (RWQ92173.1): hypothetical protein
- C8Q69DRAFT_515060 (RWQ92174.1): KR domain-containing protein. predicted role: biosynthetic; domain order PKS_KS(Iterative-KS) - PKS_AT - PKS_DH - cMT - PKS_ER - PKS_KR - PP-binding
- C8Q69DRAFT_480069 (RWQ92175.1): putative polyketide synthase. predicted role: biosynthetic; domain order SAT - PKS_KS(Iterative-KS) - PKS_AT - PT - ACP - ACP - PP-binding - Thioesterase
- C8Q69DRAFT_480071 (RWQ92176.1): ribulose-5-phosphate 4-epimerase

References: PMID 31304040

See also: BGC0001866